A mathematical model (Mammalia)


Species
- d: initial 0; UniProt P11802 CDK4; UniProt P24385 CCND1
- ad: initial 0
- e: initial 1; UniProt P24864 CCNE1; UniProt P24941 CDK2
- r: initial 0; UniProt Q08999 RBL2
- rs: initial 1.1; UniProt Q08999 RBL2; UniProt Q01094 E2F1
- x: initial 0; CHEBI:47867; CHEBI:16541
- ip3: initial 0; CHEBI:16595
- kg: initial 0
- gstar: initial 0
- ro: initial 0
- ip3con: initial 0
- rscon: initial 0
- atp: initial 0; CHEBI:15422
- y: initial 0; CHEBI:15422
- delta: initial 0
- ca: initial 0; CHEBI:29108

Rules and equations
- d(d)/dt = ad * k * gf / (1 + k * gf) - ddd * e * d
- ad = addash + gamma * (ca - p1)
- d(e)/dt = ae * (1 + af * (yo - rs)) - dee * x * e
- d(r)/dt = px * (rt - rs - r) * x / (qx + rt - rs - r + x) - ps * (yo - rs) * r
- d(rs)/dt = ps * (yo - rs) * r - pd * rs * d / (qd + rs + d) - pe * rs * e / (qe + rs + e)
- d(x)/dt = ax * e + f * (yo - rs) + g * x^2 * e - dxx * x
- d(ip3)/dt = scale * (rhstar * gstar - kdeg * ip3)
- kg = kd / ka
- gstar = (ro + delta) / (kg + delta + ro)
- ro = atp / (kr + atp)
- ip3con = (tanh((ip3 - ip3min) / 0.01) + 1) / 2
- rscon = (tanh((rscrit - rs) / 0.01) + 1) / 2
- d(atp)/dt = scale * (vatp_s * (y - atp) * rscon * ip3con * (ip3 - ip3min) / (krel + ip3) - vdeg * atp / (kkdeg + atp))
- d(y)/dt = scale * (alpha * (ymax - y) - rscon * ip3con * vatp_s * (y - atp) * (ip3 - ip3min) / (krel + ip3))
- delta = kg * kdeg * ip30 / (rhstar - kdeg * ip30)
- ca = p1 + p2 * ip3^m / (p3^m + ip3^m) + p4 * ip3^n / (p5^n + ip3^n)

Parameters
addash = 0.41; vatp_s = 50; smoothness = 0.01; vdeg = 2; alpha = 0.083; gamma = 1; ae = 0.16; ax = 0.08; k = 0.05; qd = 0.6; qe = 0.6; qx = 0.8
f = 0.2; g = 0.528; ps = 0.6; pd = 0.48; pe = 0.096; px = 0.48; ddd = 0.4; dee = 0.2; dxx = 1.04; af = 0.9; rt = 2.5; yo = 1.5
gf = 6.3; kdeg = 0.0625; kkdeg = 50; ka = 0.017; kd = 0.15; rhstar = 0.6; dip = 280; krel = 10; ip3min = 0.012; datpp = 300; kr = 25; scale = 3600
rscrit = 1; ymax = 500; cabasil = 0.0205524; p1 = 0.0159835; p2 = 0.514987; p3 = 1.31319; p4 = 0.332195; p5 = 0.787902; m = 24.1946; n = 9.79183; dist = 50; ip30 = 0.013

This is Barrack2014 - Calcium/cell cycle coupling - Rs dependent ATP release (BioModels BIOMD0000000509).

Organism: Mammalia
Publication: PMID 24434742
Annotated as: GO:0007049, GO:0005388

Barrack2014 - Calcium/cell cycle coupling - Rs dependent ATP release
This model is designed based on the hypothesis that cytoplasmic calcium accelerates entry into S phase of the cell cycle and/or acts to recruit otherwise quiescents cells onto the cell cycle. The model describes the ATP mediated calcium-cell cycle coupling via Rs (retinoblastoma tumour suppressor protein bound to the E2F transcription factor) in a single radial glial cell.
This model is described in the article:
Modelling the coupling between intracellular calcium release and the cell cycle during cortical brain development.
Barrack DS, Thul R, Owen MR.
J Theor Biol. 2014 Jan 13;347C:17-32.
Abstract:
Most neocortical neurons formed during embryonic brain development arise from radial glial cells which communicate, in part, via ATP mediated calcium signals. Although the intercellular signalling mechanisms that regulate radial glia proliferation are not well understood, it has recently been demonstrated that ATP dependent intracellular calcium release leads to an increase of nearly 100% in overall cellular proliferation. It has been hypothesised that cytoplasmic calcium accelerates entry into S phase of the cell cycle and/or acts to recruit otherwise quiescent cells onto the cell cycle. In this paper we study this cell cycle acceleration and recruitment by forming a differential equation model for ATP mediated calcium-cell cycle coupling via Cyclin D in a single radial glial cell. Bifurcation analysis and numerical simulations suggest that the cell cycle period depends only weakly on cytoplasmic calcium. Therefore, the accelerative impact of calcium on the cell cycle can only account for a small fraction of the large increase in proliferation observed experimentally. Crucially however, our bifurcation analysis reveals that stable fixed point and stable limit cycle solutions can coexist, and that calcium dependent Cyclin D dynamics extend the oscillatory region to lower Cyclin D synthesis rates, thus rendering cells more susceptible to cycling. This supports the hypothesis that cycling glial cells recruit quiescent cells (in G0 phase) onto the cell cycle, via a calcium signalling mechanism, and that this may be the primary means by which calcium augments proliferation rates at the population scale. Numerical simulations of two coupled cells demonstrate that such a scenario is indeed feasible.